Protein complexes predicted from mass spectrometry experiments, hu.MAP 3.0, confidence level 6 of 6 (1 is the highest)
Organism: Homo sapiens

Complex 13804.1: ERAP1, ALK
Complex 13805.1: VPS37C, UMAD1, CHMP2A, PSPN, PDCD6, IST1, CHMP1B, VPS37A, PDCD6IP, MITD1, MVB12A, TSG101, CHMP4A, GLIS2, PTPN23, CHMP4B, MVB12B, VPS37B, CHMP1A, TAS2R7, UBAP1, CHMP5, SPAST, BAZ2B, VPS28, CHMP2B, VPS9D1, CHMP3, CD2AP, CAPN7
Complex 13806.1: UBE4A, IP6K1, UBXN4, TMEM134, IP6K2
Complex 13807.1: ODAM, DCDC2B, IDO1, FHL2, ADAMTSL1, PLEKHG2, RASL12
Complex 13808.1: ARHGEF37, SNX2, BMP6, SNX1, HEPACAM, HENMT1, PAMR1, DNMBP, SNX32, C1orf87, IGFBPL1, Q9H5J0, BIN3, KLHL1, SNX6, SNX5
Complex 13809.1: ALDH1A1, ZDHHC19, PITHD1
Complex 13810.1: SGTA, SGTB
Complex 13811.1: GXYLT2, BST1, IMMP1L
Complex 13812.1: INHA, PDIA3
Complex 13813.1: HNRNPCL1, P2RY11, SLC35B3
Complex 13814.1: DPYSL4, TFCP2, ALKBH1, RAB20, TFCP2L1, UBP1
Complex 13815.1: IPO8, ZNF7, ZFP1
Complex 13816.1: NFIB, NFIC, NFIA, WRN, NFIX
Complex 13817.1: IFT56, KATNIP, TFPI2, IFT88, ZC2HC1C, IFT70A, IFT20, IFT70B, IFT54, IFT81, IFT38, IFT74, IFT27, IFT22, IFT46, IFT57, IFT80, IFT172, IFT52, IFT25
Complex 13818.1: COX19, COA4, COX11
Complex 13819.1: HOGA1, KLHL36, PACRG, B3GAT1
Complex 13820.1: RFX1, RFX2, RFX3, TESK1, RABEPK, CDK20, FOXJ1, TBC1D32, YAE1, CFAP20
Complex 13821.1: ANK3, MAPK8IP2, TTLL4, RAPGEF5, AHSP, MAPK8IP3, MAPK8IP1
Complex 13822.1: TECPR2, DNAJB5, VPS41, TGFBRAP1, VPS33A, VPS39, VPS16, VPS11, VPS18
Complex 13823.1: INSRR, DEFB116, HS6ST3
Complex 13824.1: APEH, KIR2DS5, Q8N743
Complex 13825.1: ZC2HC1B, REP15
Complex 13826.1: GART, PPIA
Complex 13827.1: ZNF821, ZNF423, MBD3L2, PROX1, ZNF521, BCL11A
Complex 13828.1: DOC2A, DOC2B, KCTD21, FAM209A, UBASH3B, MSRA, RPH3A
Complex 13829.1: TGFB1, TGFB3, ITGB8, TGFB2, SIRAL2
Complex 13830.1: RGS9BP, CD320
Complex 13831.1: MGST1, SLC39A11, PDCD1LG2
Complex 13832.1: YJEFN3, ZBTB16, CORO6, EID2, EID2B, PHAF1, BCAS3, MAGEE1, WIPI2
Complex 13833.1: ST13, TMC5
Complex 13834.1: CSF1, AMIGO1
Complex 13835.1: CREB3L3, CREB3L4
Complex 13836.1: NEK3, PHLDB3, ECT2, STK36
Complex 13837.1: A6NIL8, IKBKB, CHUK, HSP90AA1, HSP90AB1, CDK4, FKBP5, PTGES3, STK11, CDC37, AMHR2, CDC37L1, UNC45B, PDIK1L, STK35, SGK3, MAP3K14, TSSK6, SRMS, AGO3, CDK11A, AKT3, IKBKG
Complex 13838.1: ASPDH, TPM2, Q7Z4U5, ACSL6
Complex 13839.1: ARHGEF10, NR1D1, EPHB2, NR1D2, ACSM3, ATF7IP2, SPSB1, TTC1, SPSB2, STRA6, TLR10
Complex 13840.1: CD48, PRAP1
Complex 13841.1: CD1E, KCNJ8, BTN2A2
Complex 13842.1: SPIDR, ZSWIM7, SACK1F
Complex 13843.1: TRAF5, MYPN, HOMER1, HOMER2
